Pathway: 4-hydroxyphenylacetate degradation
Organism: Salmonella dublin (strain CT_02021853)

Class: Aromatic compound metabolism

Sub-pathway: pyruvate and succinate semialdehyde from 4-hydroxyphenylacetate
Step 7 of 7: 4-hydroxy-2-oxo-heptane-1,7-dioate aldolase, gene hpcH (SeD_A1181), UniProt B5FR34, EC 4.1.2.52
  4-hydroxy-2-oxoheptanedioate = succinate semialdehyde + pyruvate [RHEA:25788]
  Cofactors: a divalent metal cation
  Function: Catalyzes the reversible retro-aldol cleavage of 4-hydroxy-2-ketoheptane-1,7-dioate (HKHD) to pyruvate and succinic semialdehyde.
  Evidence for the pathway: by sequence model
